TRK2 (SGD:S000001758)
GO-CAM causal activity model. Organism: Saccharomyces cerevisiae S288C.

Annotated activities:
- TRK2 acts in intracellular potassium ion homeostasis [direct assay: PMID 2072919]
- TRK2 acts in regulation of membrane potential [mutant phenotype: PMID 21424545]
- TRK2 has potassium ion transmembrane transporter activity [direct assay: PMID 2072919]
Other statements:
- TRK2 (located in cell periphery) [high throughput direct assay: PMID 26928762]
- TRK2 (located in plasma membrane) [direct assay: PMID 14570869]